Automatic matches of the figure's words to Homo sapiens gene names (unchecked): BMP2, BMP4, BMP7
Automatic matches of the figure's words to Mus musculus gene names (unchecked): Bmp2, It, Bmp4, Bmp7

Caption: Model of the extracellular network of proteins that control D–V patterning. Crescent was shown here to be a component of the extracellular biochemical network that controls D–V patterning. Arrows in blue represent transcriptional regulation by BMPs, arrows in black symbolize direct protein–protein interactions, and the red arrows indicate flux of Chordin/ADMP/BMP from the dorsal toward the ventral side of the embryo. Each protein–protein interaction indicated here is supported by biochemical and embryological studies in Xenopus. (A) The BMP/Chordin gradient plays a central role in D–V patterning. (B) Tolloid metalloproteinases are inhibited by Crescent from the dorsal and Sizzled from the ventral side. (C) The extracellular biochemical pathway of D–V development in Xenopus embryos, including the flux of Chordin/BMP complexes from dorsal to ventral. Two important regulators of the Chordin/BMP pathway have been omitted for simplicity in this diagram. One is Ont-1, an adaptor Olfactomedin-related protein that binds both Chordin and Tolloid, which facilitates Chordin proteolysis (). The other regulator is Twisted-gastrulation (Tsg), a protein that binds both BMP and Chordin, facilitating BMP signaling, the binding of BMP to Chordin, and the cleavage of Chordin by Tolloids (; ).
Paper: Dorsal–Ventral patterning: Crescent is a dorsally secreted Frizzled-related protein that competitively inhibits Tolloid proteases. Diego Ploper, et al. Dev Biol. ;352(2):317-328. PMC3088358, F7
Pathway figure: The extracellular network of proteins that control D–V patterning
